Desorption Electrospray Ionization (DESI) Mass Spectrometric Imaging of the Distribution of Rohitukine in the Seedling of Dysoxylum binectariferum Hook. F
Desorption Electrospray Ionization (DESI) Mass Spectrometric Imaging of the Distribution of Rohitukine in the Seedling of Dysoxylum binectariferum Hook. F. Patel Mohana Kumara, et al. PLoS One. 2016;11(6):e0158099. PMC4928942, F7

. Schematic representation of possible biosynthetic pathway of Rh in D. binectariferum.
